Pathway: CMP-3-deoxy-D-manno-octulosonate biosynthesis
Organism: Methylobacterium nodulans (strain LMG 21967 / CNCM I-2342 / ORS 2060)

Class: Nucleotide-sugar biosynthesis

Sub-pathway: CMP-3-deoxy-D-manno-octulosonate from 3-deoxy-D-manno-octulosonate and CTP
Step 1 of 1: 3-deoxy-manno-octulosonate cytidylyltransferase, gene kdsB (Mnod_0512), UniProt B8ICG5, EC 2.7.7.38
  3-deoxy-alpha-D-manno-oct-2-ulosonate + CTP = CMP-3-deoxy-beta-D-manno-octulosonate + diphosphate [RHEA:23448]
  Location: Cytoplasm
  Evidence for the pathway: by sequence model
